MNXR109101: R04763

Reaction: S-adenosyl-L-homocysteine (MNXM1102167) + ergosta-5,7,22,24(28)-tetraen-3beta-ol (MNXM1109) = S-adenosyl-L-methionine (MNXM1363767) + desmosterol (MNXM730572)
Not balanced or not checked.
Compounds:
- S-adenosyl-L-homocysteine (MNXM1102167; chebi:57856), C14H20N6O5S, charge 0, SMILES NC1=NC=NC2=C1N=CN2[C@@H]1O[C@H](CSCC[C@H]([NH3+])C(=O)[O-])[C@@H](O)[C@H]1O
- ergosta-5,7,22,24(28)-tetraen-3beta-ol (MNXM1109; chebi:18249), C28H42O, charge 0, SMILES C=C(/C=C/[C@@H](C)[C@H]1CC[C@H]2C3=CC=C4C[C@@H](O)CC[C@]4(C)[C@H]3CC[C@]12C)C(C)C
- S-adenosyl-L-methionine (MNXM1363767; chebi:59789), C15H23N6O5S, charge 1, SMILES C[S+](CC[C@H]([NH3+])C(=O)[O-])C[C@H]1O[C@@H](N2C=NC3=C2N=CN=C3N)[C@H](O)[C@@H]1O
- desmosterol (MNXM730572; chebi:17737), C27H44O, charge 0, SMILES CC(C)=CCC[C@@H](C)[C@H]1CC[C@H]2[C@@H]3CC=C4C[C@@H](O)CC[C@]4(C)[C@H]3CC[C@]12C

The same reaction in each source database:
- KEGG R04763: Desmosterol + S-Adenosyl-L-methionine <=> Ergosta-5,7,22,24(28)-tetraen-3beta-ol + S-Adenosyl-L-homocysteine
- ModelSEED rxn03259 (R04763): S-Adenosyl-L-methionine + Desmosterol = S-Adenosyl-homocysteine + 5 H+ + 5,7,22,24(28)-Ergostatetraenol
- ModelSEED rxn32624 (rxn835_r): S-Adenosyl-L-methionine + Desmosterol = S-Adenosyl-homocysteine + 5 H+ + 5,7,22,24(28)-Ergostatetraenol
- ModelSEED rxn32625 (rxn835_v): S-Adenosyl-L-methionine + Desmosterol = S-Adenosyl-homocysteine + 5 H+ + 5,7,22,24(28)-Ergostatetraenol
